Pathway figure: Effect of Icariin, Purmorphamine, U0126, and PD98059 on osteogenic signaling pathways
Paper: 3D Bioprinted Osteogenic Tissue Models for In Vitro Drug Screening. Erick Breathwaite, et al. Molecules. 2020 Aug;25(15):3442. PMC7435717, F5
Automatic matches of the figure's words to Homo sapiens gene names (unchecked): SMO, CTNNB1, RUNX2, BGLAP

Caption: The effect of Icariin, Purmorphamine, U0126, and PD98059 on osteogenic signaling pathways. Icariin activates PI3K/Akt, promoting downstream RUNX2 expression and osteogenic lineage commitment. Purmorphamine stimulates Smoothened (Smo), activating the Hedgehog (Hh) signaling pathway, resulting in the upregulation of its downstream target gene GLI1, as well as the Wnt/β-catenin signaling pathway, leading to bone formation and the promotion of osteogenic lineage commitment. Icariin also regulates osteogenic commitment via the Wnt/β-catenin pathway. U0126 and PD98059 act as MAPK/ERK mitogen activated kinase (MAPK) inhibitors, resulting in inhibition of osteogenic lineage commitment.
